Reaction catalysed:
- Transfers an alpha-D-mannosyl residue from GDP-mannose into lipid-linked oligosaccharide, forming an alpha-(1->6)-D-mannosyl-D-mannose linkage
Cofactors recorded on its proteins: Mn(2+) (4)

Swiss-Prot proteins (4 in 4 organisms):
- Candida albicans (strain SC5314 / ATCC MYA-2876) (Yeast): OCH1 (Q5A4E3)
- Saccharomyces cerevisiae (strain ATCC 204508 / S288c) (Baker's yeast): OCH1 (P31755)
- Schizosaccharomyces pombe (strain 972 / ATCC 24843) (Fission yeast): och1 (Q9UTR6)
- Verticillium dahliae (strain VdLs.17 / ATCC MYA-4575 / FGSC 10137) (Verticillium wilt): OCH1 (G2WX41)

This is EC 2.4.1.232, initiation-specific alpha-1,6-mannosyltransferase.
Other names: alpha-1,6-mannosyltransferase; glycolipid 6-alpha-mannosyltransferase
Class: Transferases (EC 2.-.-.-) > Glycosyltransferases (EC 2.4.-.-) > Hexosyltransferases (EC 2.4.1.-)
Comments:
- In Saccharomyces cerevisiae, this enzyme catalyzes an essential step in the outer chain elongation of N-linked oligosaccharides.
- Man8GlcNAc and Man9GlcNAc are equally good substrates.
